Pathway figure: Transcription Analysis of the THBS2 Gene through Regulation by Potential Noncoding Diagnostic Biomarkers and Oncogenes of Gastric Cancer in the ECM-Receptor Interaction Signaling Pathway: Integrated System Biology and Experimental Investigation
Paper: Transcription Analysis of the THBS2 Gene through Regulation by Potential Noncoding Diagnostic Biomarkers and Oncogenes of Gastric Cancer in the ECM-Receptor Interaction Signaling Pathway: Integrated System Biology and Experimental Investigation. Ali Barani, et al. Int J Genomics. 2023;2023:5583231. PMC10756743, F6
Text mining of the figure suggests these Homo sapiens genes: CD47, ADAMTS2, LRP1, THBS2, ADAMTSL1, ITGB1, ADAMTS12, MMP2, ADAMTS5

Caption: Protein-protein interaction analysis of THBS2 by STRING online database.
